5-[(4-hydroxyphenyl)methyl]-3-imino-4,4-dimethylpyrrolidin-2-one (cpd38969) in ModelSEED biochemistry

formula C13H16N2O2, charge 0; SMILES CC1(C)C(=N)C(=O)NC1Cc1ccc(O)cc1; InChIKey RMXPIGPTRDTXGT-UHFFFAOYSA-N

Synonyms: 5-(4-hydroxybenzyl)-3-imino-4,4-dimethylpyrrolidin-2-one

MetaCyc CPD-22871; ChEBI 150864

Formed in:
- O2 + 3-amino-5-[(4-hydroxyphenyl)methyl]-4,4-dimethyl-2-pyrrolidin-2-one => H2O2 + H+ + 5-[(4-hydroxyphenyl)methyl]-3-imino-4,4-dimethylpyrrolidin-2-one (rxn55880)
- NH3 + pre-mycofactocin => H2O + H+ + 5-[(4-hydroxyphenyl)methyl]-3-imino-4,4-dimethylpyrrolidin-2-one (rxn55881)